alpha-maltotetraose + phosphate = alpha-maltotriose + alpha-D-glucose 1-phosphate
Rhea reaction RHEA:29691

Participants:
- alpha-maltotetraose [α-maltotetraose]: CHEBI:61988; formula C24H42O21, charge 0; SMILES OC[C@H]1O[C@H](O[C@H]2[C@H](O)[C@@H](O)[C@@H](O[C@H]3[C@H](O)[C@@H](O)[C@@H](O[C@H]4[C@H](O)[C@@H](O)[C@@H](O)O[C@@H]4CO)O[C@@H]3CO)O[C@@H]2CO)[C@H](O)[C@@H](O)[C@@H]1O
- phosphate [hydrogenphosphate]: CHEBI:43474; formula HO4P, charge -2; SMILES O=P([O-])([O-])O
- alpha-maltotriose [α-maltotriose]: CHEBI:27931; formula C18H32O16, charge 0; SMILES OC[C@H]1O[C@H](O[C@H]2[C@H](O)[C@@H](O)[C@@H](O[C@H]3[C@H](O)[C@@H](O)[C@@H](O)O[C@@H]3CO)O[C@@H]2CO)[C@H](O)[C@@H](O)[C@@H]1O
- alpha-D-glucose 1-phosphate [α-D-glucose 1-phosphate(2−)]: CHEBI:58601; formula C6H11O9P, charge -2; SMILES O=P([O-])([O-])O[C@H]1O[C@H](CO)[C@@H](O)[C@H](O)[C@H]1O
Reaction SMILES (left to right): OC[C@H]1O[C@H](O[C@H]2[C@H](O)[C@@H](O)[C@@H](O[C@H]3[C@H](O)[C@@H](O)[C@@H](O[C@H]4[C@H](O)[C@@H](O)[C@@H](O)O[C@@H]4CO)O[C@@H]3CO)O[C@@H]2CO)[C@H](O)[C@@H](O)[C@@H]1O.O=P([O-])([O-])O>>OC[C@H]1O[C@H](O[C@H]2[C@H](O)[C@@H](O)[C@@H](O[C@H]3[C@H](O)[C@@H](O)[C@@H](O)O[C@@H]3CO)O[C@@H]2CO)[C@H](O)[C@@H](O)[C@@H]1O.O=P([O-])([O-])O[C@H]1O[C@H](CO)[C@@H](O)[C@H](O)[C@H]1O
Status: approved, chemically balanced.
Gene Ontology function: GO:0031220 maltodextrin phosphorylase activity
Cross-references: EcoCyc RXN0-5182; MetaCyc RXN0-5182

Literature: PMID:9529892
